Organism: Oleidesulfovibrio alaskensis (strain ATCC BAA-1058 / DSM 17464 / G20) (Desulfovibrio alaskensis)

Sub-pathway: sn-glycerol 3-phosphate from glycerol
Step 1 of 1: Glycerol kinase, gene glpK (Dde_0410), UniProt Q316D5, EC 2.7.1.30
  glycerol + ATP = sn-glycerol 3-phosphate + ADP + H(+) [RHEA:21644]
  Regulation: Inhibited by fructose 1,6-bisphosphate (FBP).
  Evidence for the pathway: by sequence model

Pathway: glycerol degradation via glycerol kinase pathway (polyol metabolism) in Oleidesulfovibrio alaskensis (strain ATCC BAA-1058 / DSM 17464 / G20) (Desulfovibrio alaskensis).
